MNXR176318: LUT1

Reaction: a reduced two electron carrier (MNXM36) + (6'R)-beta,epsilon-carotene (MNXM731660) + O2 (MNXM735438) = alpha-cryptoxanthin (MNXM735277) + Acceptor (MNXM8975) + H2O (WATER)
Not balanced or not checked.
Compounds:
- a reduced two electron carrier (MNXM36; metacycM:Donor-H2), H4*, charge 0, SMILES [H][*]([H])([H])[H]
- (6'R)-beta,epsilon-carotene (MNXM731660; chebi:35147), C40H56, charge 0, SMILES CC1=CCCC(C)(C)[C@H]1/C=C/C(C)=C/C=C/C(C)=C/C=C/C=C(C)/C=C/C=C(C)/C=C/C1=C(C)CCCC1(C)C
- O2 (MNXM735438; chebi:15379), O2, charge 0, SMILES O=O
- alpha-cryptoxanthin (MNXM735277; metacycM:CPD-7421), C40H56O, charge 0, SMILES CC1=C[C@@H](O)CC(C)(C)C1/C=C/C(C)=C/C=C/C(C)=C/C=C/C=C(C)/C=C/C=C(C)/C=C/C1=C(C)CCCC1(C)C
- Acceptor (MNXM8975; keggC:C00028)
- H2O (WATER; mnx:WATER), H2O, charge 0, SMILES [H]O[H]
EC numbers: 1.14.99.45 (Transferred entry: 1.14.14.158)

The same reaction in each source database:
- ModelSEED rxn22633 (LUT1; CYP97C1; RXN-12226.c; alpha-carotene:oxygen oxidoreductase (3-hydroxylating); carotene epsilon-monooxygenase): O2 + alpha-Carotene + Donor-H2 = H2O + alpha-Cryptoxanthin + Acceptor
